CINP (cyclin-dependent kinase 2 interacting protein)
Signalling relations curated in SPIKE. Organism: Homo sapiens.

Downstream: CINP activates (+) CycA-Cdk2 by physical interaction, acting on CDK2 [Lovejoy 2009, PMID 19889979]
Interacts with: ATR-ATRIP (IP) [PMID 19889979]; CDK2 (Y2H) [PMID 16082200]